A KEGG ortholog group

Pathways
- beta-Lactam resistance (map01501)

Modules
- Carbapenem resistance (M00851)

Functional classification
- KEGG Orthology (KO) > Brite Hierarchies > Protein families: signaling and cellular processes > Antimicrobial resistance genes
- Enzymes > 3. Hydrolases > 3.5  Acting on carbon-nitrogen bonds, other than peptide bonds > 3.5.2  In cyclic amides > 3.5.2.6  beta-lactamase
- Antimicrobial resistance genes > Gene variants > beta-Lactamase genes > Class D [MT]
- Antimicrobial resistance: KEGG signatures [br01600.html] > Signature KOs for antimicrobial resistance

The ortholog described above: beta-lactamase class D OXA-214
KEGG ortholog K19321
Symbol: blaOXA-214
EC: 3.5.2.6

Cross-references
- COG: COG2602
- GO: 0008800 0008658

References
- Figueiredo S et al. Identification of the naturally occurring genes encoding carbapenem-hydrolysing oxacillinases from Acinetobacter haemolyticus, Acinetobacter johnsonii, and Acinetobacter calcoaceticus. Clin Microbiol Infect 18:907-13 (2012) doi:10.1111/j.1469-0691.2011.03708.x
